A compound

Properties
- Formula: C19H21N5O4
- Exact mass: 383.1594
- Mol weight: 383.40

This compound is Prazosin.
KEGG compound C07368

Comment
- Same as: D08411

Cross-references
- CAS: 19216-56-9
- PubChem: 9572
- PDB-CCD: XRA[PDBj]
- NIKKAJI: J10.000E
